# The Tripartite ATP-independent Periplasmic Transporter (TRAP-T) Family (TC 2.A.56)

Transporter Classification Database family. Class 2: Electrochemical Potential-driven Transporters; subclass 2.A: Porters (uniporters, symporters, antiporters). Superfamily: IT Superfamily. 28 transport systems.

2.A.56.1.1  Tripartite dicarboxylate:H+ symporter (substrates include: fumarate, D- and L-malate, succinate, succinamide, orotate, iticonate and mesaconate) (Forward et al., 1997)Gram-negative bacteria DctPQM dicarboxylate transporter of Rhodobacter capsulatus DctP (R) DctQ (M, 4 TMS) DctM (M, 12 TMS)
  Substrates: hydron, mesaconate(2-), itaconate(2-), malate(2-), succinate(2-), fumarate(2-), orotate
  Proteins: dctQ (O07837) - C4-dicarboxylate TRAP transporter small permease protein DctQ - Rhodobacter capsulatus (Rhodopseudomonas capsulata) - 4 TMS - Cell inner membrane / Single-pass membrane protein; dctM (O07838) - C4-dicarboxylate TRAP transporter large permease protein DctM - Rhodobacter capsulatus (Rhodopseudomonas capsulata) - 13 TMS; dctP (P37735) - C4-dicarboxylate-binding periplasmic protein DctP - Rhodobacter capsulatus (Rhodopseudomonas capsulata)
  PMIDs: 1809844, 9287004
  Pfam: PF04290, PF06808, PF03480

2.A.56.1.2  The 2,3-diketo-L-gulonate (2,3-DKG) transporter, YiaMNO [2,3-KDG is a breakdown product of L-ascorbate] (Thomas et al., 2006) BacteriaYiaMNO of E. coli YiaM (M, 4 TMSs; most like TauL) (P37674) YiaN (M, 12 TMSs; most like DctM) (P37675) YiaO (R, like DctP and TauK) (P37676)
  Substrates: 2,3-diketogulonate
  Proteins: yiaM (P37674) - 2,3-diketo-L-gulonate TRAP transporter small permease protein YiaM - Escherichia coli (strain K12) - 4 TMS; yiaN (P37675) - 2,3-diketo-L-gulonate TRAP transporter large permease protein YiaN - Escherichia coli (strain K12); yiaO (P37676) - 2,3-diketo-L-gulonate-binding periplasmic protein YiaO - Escherichia coli (strain K12)
  PMIDs: 8041620, 9278503, 16738553, 14668138, 15870475, 15919996, 16385129, 16397293
  Pfam: PF04290, PF06808, PF03480

2.A.56.1.3  Sialic acid (N-acetyl neuraminic acid) transporter, SiaTP (Allen et al., 2005; Severi et al., 2005; Johnston et al., 2008)
  Example: SiaTP of Haemophilus influenzae SiaT (a fusion protein equivalent to both DctM and DctQ) (616 aas; 16 TMSs) (P44543) SiaP (R) (P44544) [Bacteria]
  Substrates: sodium(1+), N-glycoloyl-beta-neuraminic acid, N-acetyl-beta-neuraminic acid
  Proteins: siaT (P44543) - Sialic acid TRAP transporter permease protein SiaT - Haemophilus influenzae (strain ATCC 51907 / DSM 11121 / KW20 / Rd); siaP (P44542) - Sialic acid-binding periplasmic protein SiaP - Haemophilus influenzae (strain ATCC 51907 / DSM 11121 / KW20 / Rd)
  Structures: 2CEX, 2CEY, 2V4C, 2WX9, 2WYK, 2WYP, 2XA5, 2XWI, 2XWK, 2XWO, 2XWV, 2XXK, 3B50, 6H75, 6H76
  PMIDs: 7542800, 16262798, 10675023, 16702222
  Pfam: PF06808, PF04290, PF03480

2.A.56.1.4  Putative tripartite taurine uptake system, TauKLM (Bruggemann et al., 2004; Denger et al., 2006)
  Example: TauKLM of Rhodobacter sphaeroides TauK (Rsph2615) (R) (Q3IVI6) TauL (Rsph2614) (M, 4 TMS) (Q3IVI5) TauM (Rsph2613) (M, 12 TMS) (Q3IVI4) [Bacteria]
  Substrates: taurine
  Proteins: DQL45_RS21345 (Q3IVI4) - TauM aka DctM - Rhodobacter sphaeroides (strain ATCC 17023 / 2.4.1 / NCIB 8253 / DSM 158) - 13 TMS - Membrane / Multi-pass membrane protein; DQL45_RS21350 (Q3IVI5) - TauL aka DctQ - Rhodobacter sphaeroides (strain ATCC 17023 / 2.4.1 / NCIB 8253 / DSM 158). - 4 TMS - Membrane / Multi-pass membrane protein; DQL45_RS21355 (Q3IVI6) - TauK aka DctP - Q3IVI6 - 1 TMS - Membrane / Multi-pass membrane protein
  Pfam: PF03480, PF04290, PF06808

2.A.56.1.5  The 2-ketomonocarboxylate transporter (presented in order of affinity - 2-oxovalerate [highest affinity, Kd=0.1 μM], 2-oxoisovalerate, 2-oxobutyrate, 2-oxoisocaproate, 2-oxo-3-methylvalerate, pyruvate [lowest affinity, Kd=3 μM]) (Thomas et al., 2006)BacteriaThe 2-ketomonocarboxylate transporter of Rhodobacter capsulatus M-large (RRC02479) M-small (RRC02478) R (RRC01191)
  Proteins: yiiZ (P43020) - Uncharacterized protein YiiZ - Salmonella typhimurium (strain LT2 / SGSC1412 / ATCC 700720) - Cell inner membrane / Multi-pass membrane protein; Q8ZKR9 - Putative C4-dicarboxylate transport system - salmonella typhimurium - 4 TMS; Q8ZKS0 - Putative C4-dicarboxylate transport system - salmonella typhimurium - 13 TMS - Cell inner membrane / Multi-pass membrane protein
  PMIDs: 11677609, 7729880
  Pfam: PF03480, PF04290, PF06808

2.A.56.1.6  The putative rhamnogalacturonide transporter (Rodionov et al., 2009)
  Example: RhiABC of Salmonella typhimurium RhiA (R) (P43020) RhiB (M, 4 TMSs) (Q8ZKR9) RhiC (M, 12 TMSs) (Q8ZKS0) [Proteobacteria]
  Substrates: sodium(1+), N-acetyl-beta-neuraminic acid
  Proteins: siaP (Q9KR64) - Sialic acid-binding periplasmic protein SiaP - Vibrio cholerae serotype O1 (strain ATCC 39315 / El Tor Inaba N16961) - 1 TMS; B9TSN0 - TRAP-type C4-dicarboxylate transport system small permease component - Vibrio cholerae - 4 TMS; B9TSM9 - TRAP dicarboxylate transporter DctM subunit - Salmonella enterica subsp. enterica serovar Typhimurium
  Structures: 5LTC
  PMIDs: 10952301, 16302067
  Pfam: PF03480, PF04290, PF06808

2.A.56.1.7  The malonate uptake transporter, MatPQM. Regulated by the GtrA transcriptional activator (Chen et al. 2010). MatM is fused in a single protein C-terminal to MatA (malonyl-CoA decarboxylase).
  Example: Bacteria Proteobacteria MatPQM of Sinorhizobium meliloti MatP (R) (Q930W1) MatQ (M, 4TMSs) (Q930W2) MatM (M, 12TMSs) (Q930W3)
  Substrates: malonate ester
  Proteins: Q930W1 - ABC transporter, periplasmic solute-binding protein - Rhizobium meliloti (strain 1021) (Ensifer meliloti) - 1 TMS; Q930W2 - Putative uncharacterized protein - Rhizobium meliloti (strain 1021) (Ensifer meliloti) - 4 TMS; Q930W3 - Putative uncharacterized protein - Rhizobium meliloti (strain 1021) (Ensifer meliloti) - 11 TMS

2.A.56.1.8  Sialic acid uptake transporter, DctMPQ
  Example: Bacteria Proteobacteria DctMPQ of E. coli DctM (Q8FA80) DctQ (Q8FA79) DctP (Q8FA78)
  Substrates: N-acetyl-beta-neuraminic acid
  Proteins: Q8FA80 - Putative uncharacterized protein - Escherichia coli O6:H1 (strain CFT073 / ATCC 700928 / UPEC) - 11 TMS; Q8FA79 - Putative uncharacterized protein - Escherichia coli O6:H1 (strain CFT073 / ATCC 700928 / UPEC) - 4 TMS; Q8FA78 - Putative C4-dicarboxylate-binding periplasmic protein - Escherichia coli O6:H1 (strain CFT073 / ATCC 700928 / UPEC)

2.A.56.1.9  The possible disulfide 3,3'-dithiodipropionic acid (DTDP) tripartite transporter, DctMPQ (Wübbeler et al. 2014). More probably takes up an array of oxidized sugar onic acids, D-gluconate, D-galactonate, L-arabonate, D-fuconate and D-xylonate. The sugars are oxidized by a broad-range, membrane bound sogar oxidase. The acids that have been studied kineticall have Kms between 8 and 15 μM (Meinert et al. 2017; ).
  Example: Bacteria Proteobacteria DTDP transporter of Advenella mimigardefordensis strain DPN7 DctM (M, large) DctP (R) DctQ (M, small)
  Substrates: D-fuconate, D-galactonate, D-gluconate, D-xylonic acid
  Proteins: R4JQ65 - TRAP transporter DctM subunit - Advenella mimigardefordensis; R4JTF7 - Putative TRAP transporter solute receptor DctP - Advenella mimigardefordensis; R4JRJ8 - TRAP transporter DctQ subunit - Advenella mimigardefordensis

2.A.56.1.10  Transporter for lignin derived aromatic compounds, TarPQM (Salmon et al. 2013). The purple photosynthetic bacterium Rhodopseudomonas palustris is able to grow photoheterotrophically under anaerobic conditions on a range of phenylpropeneoid lignin monomers, including coumarate, ferulate, caffeate, and cinnamate. TarPQM is encoded at the same locus as CouPSTW (TC# 3.A.1.4.11) and several other genes involved in coumarate metabolism. The periplasmic binding-protein of this system (TarP) binds coumarate, ferulate, caffeate, and cinnamate with nanomolar KD values. Thus, R. palustris uses two redundant but energetically distinct primary and secondary transporters that both employ high-affinity periplasmic binding-proteins to maximize the uptake of lignin-derived aromatic substrates from the environment (Salmon et al. 2013).
  Example: Bacteria Proteobacteria TarPQM of Rhodopseudomonas palustris TarP (R; 336 aas) TarQ (small M; 217 aas) TarM (large M; 435 aas)
  Substrates: cinnamate, ferulate, trans-2-coumaric acid, cis-caffeic acid
  Proteins: I8G32_RS09100 (Q6N8X0) - TrapT family, dctP subunit, C4-dicarboxylate periplasmic binding protein - Rhodopseudomonas palustris; Q6N8W9 - Possible TrapT family, dctQ subunit, C4-dicarboxylate transport - Rhodopseudomonas palustris; Q6N8W8 - TrapT family, dctM subunit, C4-dicarboxylate transport - Rhodopseudomonas palustris

2.A.56.1.11  Tripartite high affinity ectoine/hydroxyectoine uptake system (Grammann et al., 2002) Bacteria Proteobacteria TeaABC ectoine transporter of Halomonas elongata TeaA (R) TeaB (M, 4 TMS) TeaC (M, 12 TMS)
  Proteins: teaC (Q8VPB1) - Ectoine TRAP transporter large permease protein TeaC - Halomonas elongata (strain ATCC 33173 / DSM 2581 / NBRC 15536 / NCIMB 2198 / 1H9) - 12 TMS; teaB (Q8VPB2) - Ectoine TRAP transporter small permease protein TeaB - Halomonas elongata (strain ATCC 33173 / DSM 2581 / NBRC 15536 / NCIMB 2198 / 1H9) - 4 TMS; teaA (Q8VPB3) - Ectoine-binding periplasmic protein TeaA - Halomonas elongata (strain ATCC 33173 / DSM 2581 / NBRC 15536 / NCIMB 2198 / 1H9) - 1 TMS
  Structures: 2VPN, 2VPO
  PMIDs: 12003950
  Pfam: PF03480, PF04290, PF06808

2.A.56.1.12  2-Oxoglutarate, 2OG (α-ketoglutarate, αKG) uptake porter of 677 aas and 20 TMSs (Large + small subunits fused) plus a periplasmic solute binding protein of 318 aas and 1 N-terminal TMS.
  Example: Bacteria Proteobacteria αKG uptake porter of Shewanella oneidensis
  Substrates: 2-oxoglutaric acid
  Proteins: Q8EJK8 - Alpha-ketoglutarate uptake system bifunctional large and small subunit permease component - Shewanella oneidensis (strain MR-1) - 20 TMS; Q8EJK7 - Alpha-ketoglutarate uptake system substrate-binding component - Shewanella oneidensis (strain MR-1) - 1 TMS

2.A.56.1.13  Putative transporter Bacteria Fusobacteria Putative transporter of Fusobacterium nucleatum (gi 19704274)
  Protein: Q8REZ2 - Putative Transporter - Fusobacterium nucleatum (subsp. nucleatum) - 14 TMS - Membrane / Multi-pass membrane protein
  PMIDs: 11889109
  Pfam: PF06808

2.A.56.1.14  DctM4Q4P4 three component TRAP-T transporter that may take up phenylacetate and phenylpyruvate (Dörries et al. 2016).
  Example: Bacteria Proteobacteria DctM4Q4P4 of Desulfococcus multivorans
  Proteins: AOY59251 - AOY59251.1 DctM4: C4-TRAP dicarboxylate transport system permease - Desulfococcus multivorans - 14 TMS; AOY59252 - AOY59252.1 DctQ4: C4-TRAP dicarboxylate transporter - Desulfococcus multivorans - 4 TMS; AOY59254 - AOY59254.1 DctP4: C4-TRAP dicarboxylate transporter periplasmic binding protein - Desulfococcus multivorans - 3 TMS

2.A.56.1.15  Three component TRAP-T transporter, DctM9Q9P9; may take up phenylacetate and phenylalanine (Dörries et al. 2016).
  Example: Bacteria Proteobacteria TRAP-T uptake system of Desulfobacula toluolica Tol2 DctM9, 430 aas and 14 TMSs; 90% identical to DctM4 (TC# 2.A.56.1.14) DctQ9, 160 aas and 4 TMSs; 75% identical to DctQ4 (TC# 2.A.56.1.14) DctP9, 358 aas and 1 TMS; 79% identical to DctP4 (TC# 2.A.56.1.14)
  Proteins: CCK79986 - CCK79986.1 DctM9: TRAP dicarboxylate transport system permease - Desulfobacula toluolica Tol2 - 13 TMS; CCK79985 - CCK79985.1 DctQ9: TRAP dicarboxylate transporter - Desulfobacula toluolica Tol2 - 4 TMS; CCK79984 - CCK79984.1 DctP9: TRAP dicarboxylate transporter periplasmic binding protein - Desulfobacula toluolica Tol2 - 3 TMS

2.A.56.1.16  Uncharacterized TRAP-T family with DctM, DctQ and DctP; may transport dicarboxylic acids (by similarity).
  Example: Bacteria Proteobacteria TRAP-T family system of Gammaproteobacteria bacterium (marine metagenome) DctM, 433 aas, 10 TMSs, MBI80045 DctQ, 168 aas and 4 TMSs, MBI80046 DctP, 377 aas and 1 N-terminal TMS, MBI80047
  Proteins: MBI80045 - MBI80045.1 C4-dicarboxylate ABC transporter permease - Gammaproteobacteria bacterium; MBI80046 - MBI80046.1 hypothetical protein CMQ51_06440 - Gammaproteobacteria bacterium; MBI80047 - MBI80047.1 hypothetical protein CMQ51_06445 - Gammaproteobacteria bacterium

2.A.56.1.17  2-oxoglutarate transporter with two components, a 20 - 22 TMS integral membrane protein of 674 aas and a solute-binding receptor with 317 aas and one N-terminal TMS. The former protein is 81% identical to the large membrane protein with TC# 2.A.56.1.12, and the latter is 74% identical to the binding protein constituent of TC# 2.A.56.1.12. The former two membrane protein homologues seem to have the same topologies with 20 - 22 TMSs.
  Example: Bacteria Proteobacteria 2-oxoglutarate uptake TRAP transporter of Pseudomonas stutzeri
  Substrates: 2-oxoglutarate(2-)
  Proteins: L0GG09 - TRAP transporter, 4TM/12TM fusion protein - Pseudomonas; L0GD92 - TRAP transporter solute receptor, TAXI family - Pseudomonas

2.A.56.1.18  TRAP transporter with one membrane constituent (743 aas and 22 TMSs) and one receptor (330 aas and 1 N-terminal TMS). May transport dicarboxyic acids: 2-oxoglutarate, fumarate, L-malate and succinate. The membrane constituent is 37% identical to that in TC# 2.A.56.1.17, and the receptor is 21% identical to the receptor in TC# 2.A.56.1.17.
  Example: Bacteria Proteobacteria TRAP transporter of Dinoroseobacter shibae
  Substrates: 2-oxoglutarate(2-), (S)-malate(2-), succinate(2-), fumarate(2-)
  Proteins: A8LI83 - TRAP transporter solute receptor - Dinoroseobacter shibae (strain DSM 16493 / NCIMB 14021 / DFL 12); A8LI82 - TRAP transporter - Dinoroseobacter shibae (strain DSM 16493 / NCIMB 14021 / DFL 12) - 22 TMS

2.A.56.1.19  The putative outer membrane anion-selective porin, TsaT, of 338 aas and probably 1 N-terminal TMS (Mampel et al. 2004). Although it was reported to be an outer membrane porin, it is homologous to periplasmic binding receptors of the TRAP-T family. It previously had TC# 9.A.56.1.1.
  Example: TsaT of Comamonas testosteroni (Pseudomonas testosteroni) (Q8KR68) [Bacteria, Proteobacteria]
  Protein: tsaT (Q8KR68) - Outer membrane transporter protein TsaT - Comamonas testosteroni (Pseudomonas testosteroni)
  PMIDs: 11282598, 15176949
  Pfam: PF03480

2.A.56.1.20  SiaP, sialic acid binding protein of 328 aas and 1 N-terminal TMS. AaSiaP has been solved in both the open ligand-free and closed liganded conformations. An intermediate conformation, where AaSiaP is mostly closed and is bound to a non-cognate ligand, acetate, hints at how N-acetylneuraminate binding stabilises a fully closed state (King-Hudson et al. 2024). AaSiaP preferentially binds N-acetylneuraminate (KD = 0.4 μM) compared to N-glycolylneuraminate (KD = 4.4 μM), which is explained by the closed-N-acetylneuraminate bound structure. Small-angle X-ray scattering data alongside molecular dynamics simulations suggest the AaSiaP adopts a more open state in solution than in crystal. However, the open unliganded conformation can also sample closed conformations. Molecular dynamics simulations also demonstrate the importance of water molecules for stabilising the closed conformation. The results are consistent with an induced fit model of binding, but the open unliganded conformation may sample multiple states capable of binding substrate (King-Hudson et al. 2024).
  Substrates: N-acetyl-beta-neuraminic acid
  Protein: UXM97196.1 - sialic acid TRAP transporter substrate-binding protein SiaP - Aggregatibacter actinomycetemcomitans - 1 TMS

2.A.56.1.21  Isethionate binding protein for at TRAP uptake system, IseP of336 aas with 1 N-terminal TMS. It functions as a IsePQM complex, the complete transporter. The three-dimential structure of this substrate-binding protein is avalable, but the other constituents of the system are not present in NCBI (Newton-Vesty et al. 2024).
  Protein: 8TQN_A - A Chain A, Isethionate-binding periplasmic protein DctP - Oleidesulfovibrio alaskensis G20 - 1 TMS

2.A.56.1.22  
  Proteins: TLU65743.1; TLU65742.1; TLU65741.1

2.A.56.2.1  Tripartite high affinity ectoine/hydroxyectoine uptake system (Grammann et al., 2002)BacteriaTeaABC ectoine transporter of Halomonas elongata TeaA (R) TeaB (M, 4 TMS) TeaC (M, 12 TMS)
  Substrates: 5-hydroxyectoine, ectoine
  Proteins: dctP (O83923) - Tp33 protein - Treponema pallidum (strain Nichols) - 4 TMS; TPANIC_RS04720 (O83924) - Dicarboxylate transporter (DctM) - Treponema pallidum (strain Nichols) - 19 TMS
  Structures: 3U65, 4DI3, 4DI4
  PMIDs: 9665876
  Pfam: PF03480, PF06808, PF04290

2.A.56.3.1  Tripartite glutamate:Na+ symporter (Quintero et al., 2001)Gram-negative bacteriaGtrABC glutamate:Na+ symporter of Synechocystis strain PCC6803 GtrA (M) (like DctQ) GtrB (M) (like DctM) GtrC (R) (like GlnH of E. coli)
  Substrates: sodium(1+), glutamate(2-)
  Proteins: P74223 - GtrC aka GLNH aka SLL1104 - Synechocystis sp. (strain PCC 6803) - 2 TMS - Cell membrane / Multi-pass membrane protein; P74224 - GtrB aka SLL1103 - Synechocystis sp. (strain PCC 6803) - 10 TMS; P74225 - GtrA aka SLL1102 - Synechocystis sp. (strain PCC 6803) - 4 TMS - Cell membrane / Multi-pass membrane protein
  PMIDs: 8905231
  Pfam: PF04290, PF06808, PF00497

2.A.56.3.2  Tripartite 4-chlorobenzoate symporter (also binds and may transport 4-bromo-, 4-iodo-, and 4-fluorobenzoate and with a lower affinity, 3-chlorobenzoate, 2-chlorobenzoate, 4-hydroxybenzoate, 3-hydroxybenzoate, and benzoate) (Chae and Zylstra, 2006)Gram-negative bacteriaFcbT1/T2/T3 of Comamonas sp. strain DJ-12 FcbT1 (R) (AAF16407) FcbT2 (M-sm) (AAF16408) FcbT3 (M-lg) (AAF16409)
  Substrates: 3-hydroxybenzoate, 4-hydroxybenzoate, 3-chlorobenzoate, 4-chlorobenzoate, 2-chlorobenzoate, 4-fluorobenzoate, benzoate
  Proteins: Q9RBQ9 - FcbT3 - Comamonas sp.; Q9RBR0 - FcbT2 - Comamonas sp.; Q9RBR1 - FcbT1 - Comamonas sp.
  PMIDs: 11111048
  Pfam: PF03480, PF04290, PF06808

2.A.56.3.3  The 2-oxo monocarboxylate transporter (Pernil et al., 2010). Transports pyruvate which is inhibited by various 2-ketoacids.
  Example: Bacteria Cyanobacteria The 2-oxo monocarboxylate transporter of Anabaena (nostoc) sp. strain PCC7120 DctQ (Alr3026) (Q8YSQ8) DctM (Alr3027) (Q8YSQ7) DctP (Alr3028) (Q8YSQ6)
  Substrates: monocarboxylic acid anion, pyruvate
  Proteins: Q8YSQ8 - Alr3026 protein; Q8YSQ7 - Alr3027 protein; all3028 (Q8YSQ6) - Monocarboxylate 2-oxoacid-binding periplasmic protein all3028 - Nostoc sp. (strain PCC 7120 / SAG 25.82 / UTEX 2576)
  PMIDs: 11759840
  Pfam: PF04290, PF06808, PF03480

2.A.56.3.4  The 2-ketomonocarboxylate transporter (presented in order of affinity - 2-oxovalerate [highest affinity, KD=0.1 μM], 2-oxoisovalerate, 2-oxobutyrate, 2-oxoisocaproate, 2-oxo-3-methylvalerate, pyruvate [lowest affinity, KD=3 μM]) (Thomas et al., 2006).
  Example: Bacteria Proteobacteria The 2-ketomonocarboxylate transporter of Rhodobacter capsulatus DctM-2, M-large (D5ATK1) DctQ-2, M-small (D5ATK0) DctP-2, Receptor (R) (D5ALT6)
  Substrates: 3-methyl-2-oxobutanoate, pyruvate, 2-oxobutanoate, 3-methyl-2-oxovalerate, 4-methyl-2-oxopentanoic acid
  Proteins: D5ATK1 - TRAP C4-dicarboxylate transport system permease, DctM-2 subunit - Rhodobacter capsulatus; RCAP_RS07650 (D5ATK0) - Tripartite ATP-independent periplasmic transporter, DctQ-2 component - Rhodobacter capsulatus (strain ATCC BAA-309 / NBRC 16581 / SB1003) - 4 TMS; RCAP_RS11945 (D5ALT6) - TRAP dicarboxylate transporter, DctP-2 subunit - Rhodobacter capsulatus (strain ATCC BAA-309 / NBRC 16581 / SB1003)
  PMIDs: 20418398
  Pfam: PF06808, PF04290, PF03480

2.A.56.4.1  
  Substrates: lipoprotein